Regulon: FapR regulon
Organism: Bacillus amyloliquefaciens FZB42
Source: RegPrecise 3
Regulator type: Transcription factor
Regulation mode: repressor
Size: 10 genes in 5 operons
Method: comparative genomics reconstruction; positions are relative to the first gene's start codon
Biological process: Fatty acid biosynthesis
Effector: Malonyl-CoA
Regulator family: FapR
Regulator locus tag: RBAM_015710
Regulog: FapR - Bacillales

Regulated operons:
Operon fabHB
  Site: AAATTAGTACCAAGTA at -60 (score 4.9)
  fabHB (RBAM_010400): 3-oxoacyl-[acyl-carrier-protein] synthase III (EC 2.3.1.41)
Operon fabI
  Site: GATCAGGTACTAAAAC at -52 (score 4.4)
  fabI (RBAM_011730): Enoyl-[acyl-carrier-protein] reductase [NADH] (EC 1.3.1.9)
Operon fapR-plsX-fabD-fabG-acpA
  Site: CTATTAGTACCTAGTC at -41 (score 4.6)
  fapR (RBAM_015710): Transcriptional regulator of fatty acid biosynthesis
  plsX (RBAM_015720): Fatty acid/phospholipid synthesis protein
  fabD (RBAM_015730): Malonyl CoA-acyl carrier protein transacylase (EC 2.3.1.39)
  fabG (RBAM_015740): 3-oxoacyl-[acyl-carrier protein] reductase (EC 1.1.1.100)
  acpA (RBAM_015750): Acyl carrier protein
Operon plsC
  Site: TTATTAGTACCAGGTA at -81 (score 4.7)
  plsC (RBAM_009770): 1-acyl-sn-glycerol-3-phosphate acyltransferase (EC 2.3.1.51)
Operon fabHA-fabF
  Site: GAATTAGTACCTGATA at -74 (score 4.5)
  fabHA (RBAM_011330): 3-oxoacyl-[acyl-carrier-protein] synthase, KASIII (EC 2.3.1.41)
  fabF (RBAM_011340): 3-oxoacyl-[acyl-carrier-protein] synthase, KASII (EC 2.3.1.41)
